# gsf1 regulon

Organism: Schizosaccharomyces pombe
Source: Gene Ontology annotations (PomBase)

Repressed targets (1):
- mbx2 (SPBC317.01), MADS-box transcription factor: target of negative regulation of transcription by RNA polymerase II, mutant phenotype, PMID 23311928

Targets with no stated sign (75):
- sfp1 (SPAC16.05c), transcription factor Sfp1: target of RNA polymerase II cis-regulatory region sequence-specific DNA binding, high-throughput direct assay, PMID 40015273
- SPOM_SPAC17C9.11C (SPAC17C9.11c), zf-C2H2 type zinc finger protein/UBA domain protein: target of RNA polymerase II cis-regulatory region sequence-specific DNA binding, high-throughput direct assay, PMID 40015273
- scs22 (SPAC17C9.12), VAMP/synaptobrevin-associated protein family protein: target of RNA polymerase II cis-regulatory region sequence-specific DNA binding, high-throughput direct assay, PMID 40015273
- cut8 (SPAC17C9.13c), nuclear proteasome tethering factor Cut8: target of RNA polymerase II cis-regulatory region sequence-specific DNA binding, high-throughput direct assay, PMID 40015273
- rps3001 (SPAC19B12.04), 40S ribosomal protein eS30: target of RNA polymerase II cis-regulatory region sequence-specific DNA binding, high-throughput direct assay, PMID 40015273
- SPOM_SPAC25B8.12C (SPAC25B8.12c), nucleotide-sugar phosphatase: target of RNA polymerase II cis-regulatory region sequence-specific DNA binding, high-throughput direct assay, PMID 40015273
- pyp1 (SPAC26F1.10c), protein tyrosine phosphatase Pyp1: target of RNA polymerase II cis-regulatory region sequence-specific DNA binding, high-throughput direct assay, PMID 40015273
- tif51 (SPAC26H5.10c), translation elongation factor eIF5A: target of RNA polymerase II cis-regulatory region sequence-specific DNA binding, high-throughput direct assay, PMID 40015273
- mug56 (SPAC26H5.11), spore wall assembly protein: target of RNA polymerase II cis-regulatory region sequence-specific DNA binding, high-throughput direct assay, PMID 40015273
- SPOM_SPAC27E2.11C (SPAC27E2.11c), Schizosaccharomyces specific protein: target of RNA polymerase II cis-regulatory region sequence-specific DNA binding, high-throughput direct assay, PMID 40015273
- ani2 (SPAC27F1.06c), FKBP-type peptidyl-prolyl cis-trans isomerase: target of RNA polymerase II cis-regulatory region sequence-specific DNA binding, high-throughput direct assay, PMID 40015273
- ost1 (SPAC27F1.07), dolichyl-diphosphooligosaccharide--protein glycosyltransferase Ost1: target of RNA polymerase II cis-regulatory region sequence-specific DNA binding, high-throughput direct assay, PMID 40015273
- dbl4 (SPAC328.02), ubiquitin-protein ligase: target of RNA polymerase II cis-regulatory region sequence-specific DNA binding, high-throughput direct assay, PMID 40015273
- tps1 (SPAC328.03), alpha,alpha-trehalose-phosphate synthase (UDP-forming): target of RNA polymerase II cis-regulatory region sequence-specific DNA binding, high-throughput direct assay, PMID 40015273
- ssu72 (SPAC3G9.04), RNA polymerase II CTD phosphatase Ssu72: target of RNA polymerase II cis-regulatory region sequence-specific DNA binding, high-throughput direct assay, PMID 40015273
- SPOM_SPAC57A10.08C (SPAC57A10.08c), carboxylic ester hydrolase: target of RNA polymerase II cis-regulatory region sequence-specific DNA binding, high-throughput direct assay, PMID 40015273
- nhp6 (SPAC57A10.09c), High-mobility group non-histone chromatin protein: target of RNA polymerase II cis-regulatory region sequence-specific DNA binding, high-throughput direct assay, PMID 40015273
- cpc2 (SPAC6B12.15), 40S ribosomal protein RACK1: target of RNA polymerase II cis-regulatory region sequence-specific DNA binding, high-throughput direct assay, PMID 40015273
- rax2 (SPAC6F6.06c), cell polarity factor Rax2: target of RNA polymerase II cis-regulatory region sequence-specific DNA binding, high-throughput direct assay, PMID 40015273
- rps13 (SPAC6F6.07c), 40S ribosomal protein uS15: target of RNA polymerase II cis-regulatory region sequence-specific DNA binding, high-throughput direct assay, PMID 40015273
- SPOM_SPAC6G10.10C (SPAC6G10.10c), uncharacterized protein: target of RNA polymerase II cis-regulatory region sequence-specific DNA binding, high-throughput direct assay, PMID 40015273
- ubi3 (SPAC6G10.11c), ubiquitin-40S ribosomal protein S31 fusion protein: target of RNA polymerase II cis-regulatory region sequence-specific DNA binding, high-throughput direct assay, PMID 40015273
- SPOM_SPAC9E9.04 (SPAC9E9.04), bcap family protein: target of RNA polymerase II cis-regulatory region sequence-specific DNA binding, high-throughput direct assay, PMID 40015273
- sor1 (SPAC9E9.05), sororin: target of RNA polymerase II cis-regulatory region sequence-specific DNA binding, high-throughput direct assay, PMID 40015273
- SPOM_SPACUNK4.15 (SPACUNK4.15), 2',3'-cyclic-nucleotide 3'-phosphodiesterase: target of RNA polymerase II cis-regulatory region sequence-specific DNA binding, high-throughput direct assay, PMID 40015273
- sup3 (SPATRNASER.03), tRNA-Ser: target of RNA polymerase II cis-regulatory region sequence-specific DNA binding, high-throughput direct assay, PMID 40015273
- elp5 (SPBC18E5.05c), elongator complex subunit Elp5: target of RNA polymerase II cis-regulatory region sequence-specific DNA binding, high-throughput direct assay, PMID 40015273
- rps21 (SPBC18E5.06), 40S ribosomal protein S21: target of RNA polymerase II cis-regulatory region sequence-specific DNA binding, high-throughput direct assay, PMID 40015273
- ctf1 (SPBC3B9.11c), cleavage and polyadenylation specificity factor complex subunit Ctf1: target of RNA polymerase II cis-regulatory region sequence-specific DNA binding, high-throughput direct assay, PMID 40015273
- trs23 (SPBC3B9.12), TRAPP complex subunit Trs23: target of RNA polymerase II cis-regulatory region sequence-specific DNA binding, high-throughput direct assay, PMID 40015273
- rpp102 (SPBC3B9.13c), ribosomal protein P1: target of RNA polymerase II cis-regulatory region sequence-specific DNA binding, high-throughput direct assay, PMID 40015273
- ght2 (SPBC4B4.08), plasma membrane glucose/fructose:proton symporter Ght2: target of RNA polymerase II cis-regulatory region sequence-specific DNA binding, high-throughput direct assay, PMID 40015273
- clu1 (SPBC530.06c), protein Clu1: target of RNA polymerase II cis-regulatory region sequence-specific DNA binding, high-throughput direct assay, PMID 40015273
- tcg1 (SPBC660.11), single-stranded telomeric-binding protein Tgc1: target of RNA polymerase II cis-regulatory region sequence-specific DNA binding, high-throughput direct assay, PMID 40015273
- dps1 (SPBPJ4664.01), decaprenyl diphosphate synthase subunit Dps1: target of RNA polymerase II cis-regulatory region sequence-specific DNA binding, high-throughput direct assay, PMID 40015273
- dcr2 (SPCC1020.05), phosphoprotein phosphatase: target of RNA polymerase II cis-regulatory region sequence-specific DNA binding, high-throughput direct assay, PMID 40015273
- fil1 (SPCC1393.08), zf-GATA type transcription factor: target of RNA polymerase II cis-regulatory region sequence-specific DNA binding, high-throughput direct assay, PMID 40015273
- gud1 (SPCC1672.03c), guanine deaminase: target of RNA polymerase II cis-regulatory region sequence-specific DNA binding, high-throughput direct assay, PMID 40015273
- ssa2 (SPCC1739.13), heat shock protein Ssa2: target of RNA polymerase II cis-regulatory region sequence-specific DNA binding, high-throughput direct assay, PMID 40015273
- pre10 (SPCC1795.04c), proteasome core particle subunit alpha 7 Pre10: target of RNA polymerase II cis-regulatory region sequence-specific DNA binding, high-throughput direct assay, PMID 40015273
- map2 (SPCC1795.06), P-factor pheromone Map2: target of RNA polymerase II cis-regulatory region sequence-specific DNA binding, high-throughput direct assay, PMID 40015273
- SPOM_SPCC18.17C (SPCC18.17c), proteasome non-ATPase regulatory subunit: target of RNA polymerase II cis-regulatory region sequence-specific DNA binding, high-throughput direct assay, PMID 40015273
- amk2 (SPCC1919.03c), serine/threonine protein kinase AMPK (beta) regulatory subunit Amk2: target of RNA polymerase II cis-regulatory region sequence-specific DNA binding, high-throughput direct assay, PMID 40015273
- rps2802 (SPCC285.15c), 40S ribosomal protein eS28: target of RNA polymerase II cis-regulatory region sequence-specific DNA binding, high-throughput direct assay, PMID 40015273
- pcm1 (SPCC330.10), mRNA 5'-cap (guanine-N7-)-methyltransferase Pcm1: target of RNA polymerase II cis-regulatory region sequence-specific DNA binding, high-throughput direct assay, PMID 40015273
- btb1 (SPCC330.11), BTB/POZ family ubiquitin-type ligase substrate adaptor Btb1: target of RNA polymerase II cis-regulatory region sequence-specific DNA binding, high-throughput direct assay, PMID 40015273
- efm2 (SPCC338.11c), methyltransferase Rrg1: target of RNA polymerase II cis-regulatory region sequence-specific DNA binding, high-throughput direct assay, PMID 40015273
- pbi2 (SPCC338.12), proteinase B inhibitor Pbi2: target of RNA polymerase II cis-regulatory region sequence-specific DNA binding, high-throughput direct assay, PMID 40015273
- cog4 (SPCC338.13), COG complex subunit Cog4: target of RNA polymerase II cis-regulatory region sequence-specific DNA binding, high-throughput direct assay, PMID 40015273
- tpx1 (SPCC576.03c), thioredoxin peroxidase Tpx1: target of RNA polymerase II cis-regulatory region sequence-specific DNA binding, high-throughput direct assay, PMID 40015273
- str2 (SPCC61.01c), siderophore-Fe(3+) transporter Str2: target of RNA polymerase II cis-regulatory region sequence-specific DNA binding, high-throughput direct assay, PMID 40015273
- spt3 (SPCC61.02), SAGA complex subunit Spt3: target of RNA polymerase II cis-regulatory region sequence-specific DNA binding, high-throughput direct assay, PMID 40015273
- rpl39 (SPCC663.04), 60S ribosomal protein eL39 RPL39: target of RNA polymerase II cis-regulatory region sequence-specific DNA binding, high-throughput direct assay, PMID 40015273
- saf1 (SPCC663.11), splicing-associated factor Saf1: target of RNA polymerase II cis-regulatory region sequence-specific DNA binding, high-throughput direct assay, PMID 40015273
- ctt1 (SPCC757.07c), catalase A: target of RNA polymerase II cis-regulatory region sequence-specific DNA binding, high-throughput direct assay, PMID 40015273
- efr3 (SPCC794.08), protein efr3: target of RNA polymerase II cis-regulatory region sequence-specific DNA binding, high-throughput direct assay, PMID 40015273
- SPOM_SPNCRNA.1034 (SPNCRNA.1034), ncRNA: target of RNA polymerase II cis-regulatory region sequence-specific DNA binding, high-throughput direct assay, PMID 40015273
- SPOM_SPNCRNA.110 (SPNCRNA.110), ncRNA: target of RNA polymerase II cis-regulatory region sequence-specific DNA binding, high-throughput direct assay, PMID 40015273
- SPOM_SPNCRNA.1123 (SPNCRNA.1123), ncRNA: target of RNA polymerase II cis-regulatory region sequence-specific DNA binding, high-throughput direct assay, PMID 40015273
- SPOM_SPNCRNA.1214 (SPNCRNA.1214), ncRNA: target of RNA polymerase II cis-regulatory region sequence-specific DNA binding, high-throughput direct assay, PMID 40015273
- SPOM_SPNCRNA.1258 (SPNCRNA.1258), ncRNA: target of RNA polymerase II cis-regulatory region sequence-specific DNA binding, high-throughput direct assay, PMID 40015273
- SPOM_SPNCRNA.1259 (SPNCRNA.1259), ncRNA: target of RNA polymerase II cis-regulatory region sequence-specific DNA binding, high-throughput direct assay, PMID 40015273
- SPOM_SPNCRNA.1260 (SPNCRNA.1260), ncRNA: target of RNA polymerase II cis-regulatory region sequence-specific DNA binding, high-throughput direct assay, PMID 40015273
- rrk1 (SPNCRNA.128), ncRNA: target of RNA polymerase II cis-regulatory region sequence-specific DNA binding, high-throughput direct assay, PMID 40015273
- SPOM_SPNCRNA.219 (SPNCRNA.219), ncRNA: target of RNA polymerase II cis-regulatory region sequence-specific DNA binding, high-throughput direct assay, PMID 40015273
- SPOM_SPNCRNA.453 (SPNCRNA.453), ncRNA: target of RNA polymerase II cis-regulatory region sequence-specific DNA binding, high-throughput direct assay, PMID 40015273
- SPOM_SPNCRNA.529 (SPNCRNA.529), ncRNA: target of RNA polymerase II cis-regulatory region sequence-specific DNA binding, high-throughput direct assay, PMID 40015273
- prl53 (SPNCRNA.53), ncRNA: target of RNA polymerase II cis-regulatory region sequence-specific DNA binding, high-throughput direct assay, PMID 40015273
- SPOM_SPNCRNA.571 (SPNCRNA.571), ncRNA: target of RNA polymerase II cis-regulatory region sequence-specific DNA binding, high-throughput direct assay, PMID 40015273
- SPNCRNA.7334: target of RNA polymerase II cis-regulatory region sequence-specific DNA binding, high-throughput direct assay, PMID 40015273
- SPOM_SPNCRNA.826 (SPNCRNA.826), ncRNA: target of RNA polymerase II cis-regulatory region sequence-specific DNA binding, high-throughput direct assay, PMID 40015273
- SPOM_SPNCRNA.87 (SPNCRNA.87), ncRNA: target of RNA polymerase II cis-regulatory region sequence-specific DNA binding, high-throughput direct assay, PMID 40015273
- srp7 (SPNCRNA.98), ncRNA: target of RNA polymerase II cis-regulatory region sequence-specific DNA binding, high-throughput direct assay, PMID 40015273
- SPOM_SPNCRNA.988 (SPNCRNA.988), ncRNA: target of RNA polymerase II cis-regulatory region sequence-specific DNA binding, high-throughput direct assay, PMID 40015273
- snoU24b (SPSNORNA.11), ncRNA: target of RNA polymerase II cis-regulatory region sequence-specific DNA binding, high-throughput direct assay, PMID 40015273

Regulator gene: SPBC15D4.02, protein gsf1
